Buspirone
organism not stated, Comparative Toxicogenomics Database, MeSH D002065

Buspirone results in increased expression of mRNA:
- EGR1 (PMID 16185722)
- S100B (PMID 12480124)

Buspirone binds to protein:
- HTR1A (PMID 11494197)

Interactions in context:
- Buspirone binds to and results in decreased activity of HTR1A protein (PMID 15899244)
- Buspirone binds to and results in increased activity of HTR1A protein (PMID 10640309, 10921076, 11070179)
